One subsystem of iECO103_1326, a genome-scale metabolic model of Escherichia coli O103:H2 str. 12009: 19 reactions and 19 genes.

reaction | equation | compartment | EC | gene rule | PMID
Aspartate kinase | L-Aspartate + ATP <=> 4-Phospho-L-aspartate + ADP | cytosol | 2.7.2.4 | thrA or metL or lysC | -
Aspartate-semialdehyde dehydrogenase | L-Aspartate 4-semialdehyde + Nicotinamide adenine dinucleotide phosphate + Phosphate <=> 4-Phospho-L-aspartate + H+ + Nicotinamide adenine dinucleotide phosphate - reduced | cytosol | 1.2.1.11 | asd | -
L-allo-threonine dehydrogenase | L-Allo-threonine + Nicotinamide adenine dinucleotide phosphate <=> L-2-Amino-3-oxobutanoate + H+ + Nicotinamide adenine dinucleotide phosphate - reduced | cytosol | 1.1.1.381 | ydfG | -
L-2-amino-3-oxobutanoate decarboxylation (spontaneous) | L-2-Amino-3-oxobutanoate + H+ => Aminoacetone + CO2 | cytosol | 1.1.1.381 | none (spontaneous) | -
Aminopropanol dehydrogenase reversible | Aminoacetone + H+ + Nicotinamide adenine dinucleotide - reduced <=> 1-Aminopropan-2-ol + Nicotinamide adenine dinucleotide | cytosol | 2.3.1.37, 1.1.1.75 | gldA | -
Homoserine dehydrogenase (NADPH) | L-Homoserine + Nicotinamide adenine dinucleotide phosphate <=> L-Aspartate 4-semialdehyde + H+ + Nicotinamide adenine dinucleotide phosphate - reduced | cytosol | 1.1.1.3 | metL or thrA | -
Dihydrodipicolinate synthase | L-Aspartate 4-semialdehyde + Pyruvate => 2,3-Dihydrodipicolinate + 2 H2O + H+ | cytosol | - | dapA | -
Dihydrodipicolinate reductase (NADPH) | 2,3-Dihydrodipicolinate + H+ + Nicotinamide adenine dinucleotide phosphate - reduced => Nicotinamide adenine dinucleotide phosphate + 2,3,4,5-Tetrahydrodipicolinate | cytosol | 1.3.1.26 | dapB | -
Tetrahydrodipicolinate succinylase | H2O + Succinyl-CoA + 2,3,4,5-Tetrahydrodipicolinate => Coenzyme A + N-Succinyl-2-L-amino-6-oxoheptanedioate | cytosol | 2.3.1.117 | dapD | -
Succinyldiaminopimelate transaminase | 2-Oxoglutarate + N-Succinyl-LL-2,6-diaminoheptanedioate <=> L-Glutamate + N-Succinyl-2-L-amino-6-oxoheptanedioate | cytosol | 2.6.1.17 | argD | -
Homoserine kinase | ATP + L-Homoserine => ADP + H+ + O-Phospho-L-homoserine | cytosol | 2.7.1.39 | thrB | -
Threonine synthase | H2O + O-Phospho-L-homoserine => Phosphate + L-Threonine | cytosol | 4.2.3.1 | thrC | -
Threonine aldolase | L-Threonine => Acetaldehyde + Glycine | cytosol | 4.1.2.5, 4.1.2.48 | glyA or ltaE | -
Phospho-L-threonine phosphatase (periplasmic) | H2O + L-Threonine O-3-phosphate => Phosphate + L-Threonine | periplasm | 3.1.3 | aphA | -
Succinyl-diaminopimelate desuccinylase | H2O + N-Succinyl-LL-2,6-diaminoheptanedioate => LL-2,6-Diaminoheptanedioate + Succinate | cytosol | 3.5.1.18 | dapE | -
Diaminopimelate epimerase | LL-2,6-Diaminoheptanedioate <=> Meso-2,6-Diaminoheptanedioate | cytosol | 5.1.1.7 | dapF | -
Diaminopimelate decarboxylase | Meso-2,6-Diaminoheptanedioate + H+ => CO2 + L-Lysine | cytosol | 4.1.1.20 | lysA | -
Lysine decarboxylase | H+ + L-Lysine => 1,5-Diaminopentane + CO2 | cytosol | 4.1.1.18 | ldcC | -
L-allo-Threonine Aldolase | L-Allo-threonine => Acetaldehyde + Glycine | cytosol | - | glyA or ltaE | -

Subsystem: Threonine and Lysine Metabolism